# Targets of NDT80

Organism: Saccharomyces cerevisiae S288C
Source: Saccharomyces Genome Database

Targets (6):
- HSP30 (YCR021C), Hsp30p: microarray RNA expression level
- ADA2 (YDR448W), chromatin-binding transcription regulator ADA2: microarray RNA expression level
- YLR162W, uncharacterized protein: microarray RNA expression level
- RRT15 (YLR162W-A), Rrt15p: microarray RNA expression level
- IZH4 (YOL101C), Izh4p: microarray RNA expression level
- RTC5 (YOR118W), Rtc5p: microarray RNA expression level

Regulator gene: YHR124W, transcription factor NDT80
